# PGBD1
Organism: Homo sapiens
Identifier: Q96JS3
Protein name: PiggyBac transposable element-derived protein 1

Regulation collected from pathway and interaction resources:
- Binding partners, no direction known: MEOX2 [HINT, IntAct; PMID 25910212, 25416956]; PGBD1 [HuRI, IntAct; PMID 25416956, 31515488, 32296183]; SCAND1 [HINT, HuRI, IntAct; PMID 25910212, 33961781, 25416956, 31515488, 32296183]; TRAF2 [HINT, IntAct; PMID 25910212, 25416956, 31515488]; ZKSCAN4 [HINT, IntAct; PMID 26871637, 33961781]; ZNF24 [HINT, IntAct; PMID 25910212, 33961781, 25416956, 31515488]; ZNF446 [HINT, HuRI, IntAct; PMID 25910212, 33961781, 25416956, 31515488, 32296183]; ZNF496 [HINT, HuRI, IntAct; PMID 25910212, 32296183]; ZSCAN18 [HINT, HuRI, IntAct; PMID 33961781, 32296183]; ZSCAN22 [HINT, IntAct; PMID 25910212, 25416956, 31515488]

Intercellular roles and location: intracellular, transmembrane